Dysmetabolism and Neurodegeneration: Trick or Treat?
Dysmetabolism and Neurodegeneration: Trick or Treat?. Adriana M. Capucho, et al. Nutrients. 2022 Apr;14(7):1425. PMC9003269, F4

Type 2 diabetes accelerates Alzheimer’s disease pathology. Brain insulin resistance leads to alterations in the insulin signaling pathway that inactivate AKT triggering the inactivation of GSK3-β leading to tau hyperphosphorylation and higher production of Aβ peptides. AKT, Protein kinase B; GSK-3β, Glycogen synthase kinase 3 beta; IR, insulin receptor; IRS, insulin receptor substrate.
